Organism: Thermotogales
Source: RegPrecise 3
Regulator type: Transcription factor
Regulation mode: activator
Genomes: Thermotoga sp. RQ2 (7 genes); Thermotoga maritima MSB8 (7 genes); Thermotoga neapolitana DSM 4359 (7 genes); Fervidobacterium nodosum Rt17-B1 (6 genes); Thermotoga petrophila RKU-1 (7 genes); Thermosipho melanesiensis BI429 (5 genes); Petrotoga mobilis SJ95 (7 genes); Thermotoga lettingae TMO (5 genes); Thermosipho africanus TCF52B (7 genes); Thermotogales bacterium TBF 19.5.1 (7 genes); Thermotoga naphthophila RKU-10 (7 genes)
Most common sites: CTTAACA-(3)-CTTAACA, CTTAACA-(3)-CTTAATA, CTTAATA-(3)-CTTAACG, CTTAATA-(3)-CTTAATA, GTTAAAA-(3)-TTTGATA, ATAAAAA-(3)-CCTAATA

Regulated gene orthologs, most conserved first:
- pstS (Phosphate ABC transport system, substrate-binding protein): 11 of 11 genomes (TRQ2_1556, TM1264, CTN_1309, Fnod_1428, Tpet_1507, Tmel_1829, Pmob_1932, Tlet_1702, THA_124, Kole_0711, Tnap_1530)
- pstC (Phosphate ABC transport system, permease protein 1): 11 of 11 genomes (TRQ2_1557, TM1263, CTN_1310, Fnod_1429, Tpet_1508, Tmel_1828, Pmob_1931, Tlet_1701, THA_123, Kole_0710, Tnap_1531)
- pstA (Phosphate ABC transport system, permease protein 2): 11 of 11 genomes (TRQ2_1558, TM1262, CTN_1311, Fnod_1430, Tpet_1509, Tmel_1827, Pmob_1930, Tlet_1700, THA_122, Kole_0709, Tnap_1532)
- pstB (Phosphate ABC transport system, ATP-binding protein): 11 of 11 genomes (TRQ2_1559, TM1261, CTN_1312, Fnod_1431, Tpet_1510, Tmel_1826, Pmob_1929, Tlet_1699, THA_121, Kole_0708, Tnap_1533)
- phoU (Regulator of phosphate transport): 11 of 11 genomes (TRQ2_1560, TM1260, CTN_1313, Fnod_1432, Tpet_1511, Tmel_1825, Pmob_1928, Tlet_1698, THA_120, Kole_0707, Tnap_1534)
- phoB (Phosphate starvation responsive two-component system, responsive regulator): 9 of 11 genomes (TRQ2_1561, TM1259, CTN_1314, Fnod_1433, Tpet_1512, Pmob_1927, THA_119, Kole_0706, Tnap_1535)
- phoR (Phosphate starvation responsive two-component system, sensor kinase): 8 of 11 genomes (TRQ2_1562, TM1258, CTN_1315, Tpet_1513, Pmob_1926, THA_118, Kole_0705, Tnap_1536)

Regulog: PhoB - Thermotogales
Biological process: Phosphate metabolism
Effector: Inorganic phosphate
Regulator family: OmpR
